archaeosine biosynthesis I (MetaCyc pathway; reactions matched in BKMS-react)

1. guanine15 in archaeal tRNA + preQ0 = preQ0 at position 15 of an archaeal tRNA + guanine
   enzyme: tRNA-guanine15 transglycosylase (EC 2.4.2.48)
   note: natural substrates, nucleotide
   ids: MetaCyc RXN-12144
2. preQ0 at position 15 of an archaeal tRNA + L-glutamine + H2O = archaeosine at position 15 of an archaeal tRNA + L-glutamate
   enzyme: archaeosine synthase (EC 2.6.1.97)
   note: natural substrates, nucleotide
   ids: MetaCyc RXN-12145
Gene names in square brackets are Swiss-Prot proteins with that EC number.